Hdac10 (MGI:MGI:2158340)
GO-CAM causal activity model. Organism: Mus musculus.

Annotated activities:
- Hdac10 has histone deacetylase activity [PMID 11677242]
- Hdac10 acts causally upstream of or within obsolete histone deacetylation [PMID 11677242]
Other statements:
- Hdac10 (part of histone deacetylase complex) [PMID 11677242]